Phospholipid metabolism in Xenopus tropicalis (Western clawed frog) (Silurana tropicalis)

Class: Lipid metabolism

Member: Lysophospholipid acyltransferase LPCAT4, gene lpcat4, UniProt Q28C60, EC 2.3.1.23, 2.3.1.n6, 2.3.1.121, 2.3.1.67, 2.3.1.n7
  a 1-acyl-sn-glycero-3-phosphoethanolamine + an acyl-CoA = a 1,2-diacyl-sn-glycero-3-phosphoethanolamine + CoA [RHEA:32995]
  a 1-O-(1Z-alkenyl)-sn-glycero-3-phosphoethanolamine + an acyl-CoA = a 1-O-(1Z-alkenyl)-2-acyl-sn-glycero-3-phosphoethanolamine + CoA [RHEA:16245]
  a 1-acyl-sn-glycero-3-phosphocholine + an acyl-CoA = a 1,2-diacyl-sn-glycero-3-phosphocholine + CoA [RHEA:12937]
  a 1-O-alkyl-sn-glycero-3-phosphocholine + acetyl-CoA = a 1-O-alkyl-2-acetyl-sn-glycero-3-phosphocholine + CoA [RHEA:18461]
  a 1-acyl-sn-glycero-3-phospho-L-serine + an acyl-CoA = a 1,2-diacyl-sn-glycero-3-phospho-L-serine + CoA [RHEA:33191]
  Location: Endoplasmic reticulum membrane; Multi-pass membrane protein
  Function: Displays acyl-CoA-dependent lysophospholipid acyltransferase activity with a subset of lysophospholipids as substrates. Prefers long chain acyl-CoAs (C16, C18) as acyl donors (By similarity).
